MNXR162946: TRNA guanosine34 transglycosylase trnaasp

Reaction: TRNA Asp preQ1 modified + guanine = 7-aminomethyl-7-carbaguanine + tRNAasp
Not balanced or not checked.
Compounds:
- TRNA Asp preQ1 modified (MNXM1094309; biggM:trnaasp_preq34)
- guanine (MNXM733114; chebi:16235), C5H5N5O, charge 0, SMILES NC1=NC2=C(N=CN2)C(=O)N1
- 7-aminomethyl-7-carbaguanine (MNXM1104395; chebi:58703), C7H10N5O, charge 1, SMILES NC1=NC2=C(C(=O)N1)C(C[NH3+])=CN2
- tRNAasp (MNXM90752; metacycM:ASP-tRNAs), C28H34N11O21P3*, charge -3, SMILES [*]OP(=O)([O-])OC[C@H]1O[C@@H](N2C=CC(N)=NC2=O)[C@H](O)[C@@H]1OP(=O)([O-])OC[C@H]1O[C@@H](N2C=CC(N)=NC2=O)[C@H](O)[C@@H]1OP(=O)([O-])OC[C@H]1O[C@@H](N2C=NC3=C(N)N=CN=C32)[C@H](O)[C@@H]1O

The same reaction in each source database:
- BiGG TGTASE3 (TRNA guanosine34 transglycosylase trnaasp): Guanine + TRNA Asp  preQ1 modified = 7-aminomethyl-7-deazaguanine + TRNA(Asp)
